A drug

## Properties
- Type: Peptide Enzyme replacement therapy product
- Sequence: GGYETCPTVQ PNMLNVHLLP HTHDDVGWLK TVDQYFYGIK NDIQHAGVQY ILDSVISALL ADPTRRFIYV EIAFFSRWWH QQTNATQEVV RDLVRQGRLE FANGGWVMND EAATHYGAIV DQMTLGLRFL EDTFGNDGRP RVAWHIDPFG HSREQASLFA QMGFDGFFFG RLDYQDKWVR MQKLEMEQVW RASTSLKPPT ADLFTGVLPN GYNPPRNLCW DVLCVDQPLV EDPRSPEYNA KELVDYFLNV ATAQGRYYRT NHTVMTMGSD FQYENANMWF KNLDKLIRLV NAQQAKGSSV HVLYSTPACY LWELNKANLT WSVKHDDFFP YADGPHQFWT GYFSSRPALK RYERLSYNFL QVCNQLEALV GLAANVGPYG SGDSAPLNEA MAVLQHHDAV SGTSRQHVAN DYARQLAAGW GPCEVLLSNA LARLRGFKDH FTFCQQLNIS ICPLSQTAAR FQVIVYNPLG RKVNWMVRLP VSEGVFVVKD PNGRTVPSDV VIFPSSDSQA HPPELLFSAS LPALGFSTYS VAQVPRWKPQ ARAPQPIPRR SWSPALTIEN EHIRATFDPD TGLLMEIMNM NQQLLLPVRQ TFFWYNASIG DNESDQASGA YIFRPNQQKP LPVSRWAQIH LVKTPLVQEV HQNFSAWCSQ VVRLYPGQRH LELEWSVGPI PVGDTWGKEV ISRFDTPLET KGRFYTDSNG REILERRRDY RPTWKLNQTE PVAGNYYPVN TRIYITDGNM QLTVLTDRSQ GGSSLRDGSL ELMVHRRLLK DDGRGVSEPL MENGSGAWVR GRHLVLLDTA QAAAAGHRLL AEQEVLAPQV VLAPGGGAAY NLGAPPRTQF SGLRRDLPPS VHLLTLASWG PEMVLLRLEH QFAVGEDSGR NLSAPVTLNL RDLFSTFTIT RLQETTLVAN QLREAASRLK WTTNTGPTPH QTPYQLDPAN ITLEPMEIRT FLASVQWKEV DG (Disulfide bridge: 6-39, 219-224, 363-423, 444-452)

## Efficacy
- Lysosomal storage disease treatment, Enzyme replacement (alpha-mannosidase)

## Diseases
- alpha-Mannosidosis

## Targets
- MAN2B1* [HSA_VAR:4125v1]

## Pathways of the targets
- Other glycan degradation (hsa00511)
- Lysosome biogenesis (hsa04142)

Name of this drug: Velmanase alfa (USAN/INN)
KEGG drug D11024
Also called: Velmanase alfa-tycv; Lamzede (TN)

## Classification
- Anatomical Therapeutic Chemical (ATC) classification > A ALIMENTARY TRACT AND METABOLISM > A16 OTHER ALIMENTARY TRACT AND METABOLISM PRODUCTS > A16A OTHER ALIMENTARY TRACT AND METABOLISM PRODUCTS > A16AB Enzymes > A16AB15 Velmanase alfa
- USP drug classification > Genetic, Enzyme, or Protein Disorder: Replacement, Modifiers, Treatment > Velmanase Alfa
- Target-based classification of drugs > Enzymes > Hydrolases (EC3) > Glycosidases > MAN2B1* [HSA_VAR:4125v1]
- New drug approvals in the USA [br08319.html] > New molecular entities and new therapeutic biological products
- New drug approvals in Europe [br08329.html] > European public assessment reports (EPAR) authorised medicine
- New drug approvals in the USA, Europe and Japan [br08328.html] > Approval dates by FDA, EMA and PMDA
- Pharmacogenomic biomarkers [br08341.html] > Germline mutations in genetic disorder treatments

## Comment
- Treatment of alpha-Mannosidosis
- ATC code: A16AB15
- Product: D11024<US>

## Cross-references
- CAS: 1492823-75-2
- PubChem: 350078343
